Organism: Rattus norvegicus
Source: miRTarBase
Content: experimentally tested microRNA to target interactions; genes are those of the organism named

Repressed targets with strong evidence (1):
- Celf2 (CUGBP, Elav-like family member 2): Reporter assay;Western blot;qRT-PCR; PMID 20708014

microRNA: rno-miR-451-5p
